a 5'-end (5'-triphosphoguanosine)-adenosine in mRNA (cpd42924) in ModelSEED biochemistry

Formed in:
- GTP + H+ + a 5'-end diphospho-adenosine in mRNA <=> PPi + a 5'-end (5'-triphosphoguanosine)-adenosine in mRNA (rxn54940)
- 2 H+ + N(epsilon)-GMP-L-lysyl-[protein] + a 5'-end diphospho-adenosine in mRNA <=> a 5'-end (5'-triphosphoguanosine)-adenosine in mRNA + L-lysyl-[protein] (rxn54941)
Consumed in:
- S-Adenosyl-L-methionine + a 5'-end (5'-triphosphoguanosine)-adenosine in mRNA <=> S-Adenosyl-homocysteine + a 5'-end (N(7)-methyl 5'-triphosphoguanosine)-adenosine in mRNA (rxn54944)